Pathway figure: Relative expression of genes mediating carotenoid biosynthesis and sequestration in tomato and wild species
Paper: Green-fruited Solanum habrochaites lacks fruit-specific carotenogenesis due to metabolic and structural blocks. Himabindu Vasuki Kilambi, et al. J Exp Bot. 2017 Oct 13;68(17):4803-4819. PMC5853803, F2

Caption: Relative expression of genes mediating carotenoid biosynthesis and sequestration in tomato and wild species. The relative transcript levels were measured from 26, 29 and 39 dpa fruits after normalization with β-actin and ubiquitin (Table S7 shows means±SE (n=3) along with corresponding P-values). Dotted arrows indicate multiple steps in the carotenoid biosynthesis pathway. The genes mediating carotenoid sequestration are enclosed in a rectangle. The overlapping symbols are enclosed in a box. Error bars smaller than the symbol are masked underneath. chrc, chromoplast-specific carotenoid associated protein; crtiso, carotenoid isomerase; crtrb1, β-carotene hydroxylase 1; crtrb2, β-carotene hydroxylase 2; cycb, chromoplast-specific lycopene β-cyclase; cyp97a29, cytochrome P450 carotenoid β-hydroxylase A29; cyp97c11, cytochrome P450 carotenoid ε-hydroxylase C11; dxr, deoxy-xylulose 5-phosphate reductase; dxs, deoxy-xylulose 5-phosphate synthase; ggpps2, geranylgeranyl diphosphate synthase 2; hdr, 4-hydroxy-3-methylbut-2-enyl diphosphate reductase; idi5g, isopentenyl diphosphate isomerase 5g; lcyb1, lycopene β-cyclase 1; lcyb2, lycopene β-cyclase 2; lcye, lycopene ε-cyclase; pds, phytoene desaturase; nxs, neoxanthin synthase; pap3, plastid lipid-associated protein 3; psy1, phytoene synthase 1; psy2, phytoene synthase 2; vde, violoxanthin deepoxidase; zds, ζ-carotene desaturase; zep, zeaxanthin epoxidase; ziso, ζ-carotene isomerase.
